Pathway figure: Tumour angiogenesis: molecular pathways and potential interventional strategies
Paper: Personalising and targeting antiangiogenic resistance: a complex and multifactorial approach. Maria J Bueno, et al. Br J Cancer. 2017 Apr 25;116(9):1119-1125. PMC5418445, F1
Possible Homo sapiens genes, matched automatically to the figure's text: HGF, RAC1, RHO

Caption: Tumour angiogenesis: molecular pathways and potential interventional strategies. VEGF axis is recognised as the primary factor responsible for tumour angiogenesis resistance. Upon VEGF binding, the receptor tyrosine is activated. VEGF/VEGFR activates oncogenic signalling via mitogen-activated protein kinase (ERK/MAPK) pathway, the phosphotidylinositol 3 kinase (PI3K-AKT) pathway, and the phospholipase-C-γ (PLC-γ) pathway leading to cell proliferation, survival, migration, and vascular permeability. Chronic VEGF/VEGFR inhibition has been found to lead to the emergence of compensatory signalling pathways that sustain angiogenesis. Several of these VEGF-independent signalling pathways, rely on key proteins, including the FGF/FGFR, angiopoietin-2 (Ang2), and the MET oncogene. Complementary therapies focused on these alternative pathways have been developed to abrogate acquired resistance. Pan-FGFR inhibitors are used to inhibit the FGF/FGFR axis. The MET/HGF pathway is inhibited by HGF antagonists and by the anti-MET antibody cabozantinib. Ang-Tie axis can be targeted with trebananib, a peptibody that inhibits the binding of Ang1/2 to their receptor. Tumour microenvironment and interactions between tumour cells and non-malignant cells as fibroblast and leukocytes also affect angiogenesis by interfering with the signalling pathways required for cell recruitment and vascular construction.
